Automatic matches of the figure's words to Homo sapiens gene names (unchecked): UROD, POR, COP1, SSR2

Caption: This illustration depicts the pathways and key genes involved in the synthesis of chlorophyll and SGAs during the photoinduced greening of potato tubers. (a) Chlorophyll synthesis pathway. (b) Molecular mechanism of light-induced chlorophyll and SGA biosynthesis. (c) SGA synthesis pathway. Positive regulation. Negative regulation. Mechanisms are unclear and need further validation by experiments
Paper: Physiological and Molecular Mechanisms of Light-Induced Greening in Potatoes: A Path to Food Safety. Xiaohua Zao, et al. Foods. 2025 May;14(10). PMC12111433, F6
Pathway figure: This illustration depicts the pathways and key genes involved in the synthesis of chlorophyll and SGAs during the photoinduced greening of potato tubers
